Candidate Homo sapiens genes, from OCR of the figure and alias matching: BDNF, CXCR2, MT-CO2

Caption: The TNF-BDNF cascade in the trigeminal ganglia in the peripheral nervous system and the roles of CXCL1 in the neuroimmune modulation of central sensitization. TNF-α binds to receptors in the trigeminal ganglia, leading to the activation of PKA and p38 MAPK through cAMP formation by adenylyl cyclase. These two signaling pathways cause phosphorylation of CREB in the cell nucleus, leading to BDNF synthesis. Subsequently, BDNF binds to the TrkB receptor, promoting the synthesis and translocation of NMDA receptors to the neuronal membrane. In the central nervous system, CXCL1 released by reactive astrocytes attracts neutrophils, which become activated and release TNF-α. CXCL1 activates CXCR2 in neurons and triggers the ERK (MAPK) signaling pathway, leading to COX-2 mRNA and protein synthesis, which produces PGs. CXCL1 facilitates excitatory currents induced by NMDA receptors, increasing the depolarization threshold and inducing action potentials in the nociceptive pathway. TNF-α, Tumor necrosis factor-alpha; PKA, Protein kinase A; MAPK, Mitogen-activated protein kinase; cAMP, Cyclic adenosine monophosphate; CREB, cAMP Response element-binding protein; BDNF, Brain-derived neurotrophic factor; TrkB, Tropomyosin receptor kinase B; NMDA, N-methyl-D-aspartate; CXCL1, C-X-C Motif chemokine ligand 1; CXCR2, C-X-C Motif chemokine receptor 2; TNF-α, Tumor necrosis factor-alpha; ERK, Extracellular signal-regulated kinase; MAPK, Mitogen-activated protein kinase; COX-2, Cyclooxygenase-2; PGs, Prostaglandins; NMDA, N-methyl-D-aspartate. Created in BioRender.com
Paper: The effects of physical exercise on inflammation-induced maladaptive neuroplasticity in post-traumatic headache. Fernando da Silva Fiorin, et al. Neuroscience. 2026 May 07;601(NA). PMC13136912, F3
Pathway figure: TNF-BDNF cascade in the trigeminal ganglia in the peripheral nervous system and the roles of CXCL1 in the neuroimmune modulation of central sensitization
